Possible Homo sapiens genes, matched automatically to the figure's text: TNFSF14, CHRDL1, KLHDC8B, SUCO, CYCS, PC, WDTC1, ATP8A2, FDX1, DECR1, RASA1, RGS6

Caption: The MapMan photosynthesis pathway. The figure illustrates the differential expression of 82 and 20 genes in plants treated with the flash (above) and 60 s (below) treatments, respectively. The number of genes altered by the flash treatment is four times greater than that of the 60 s treatment. This indicates that the photosynthetic apparatus is more profoundly impacted by the flash treatment than by the 60 s treatment. In the case of the flash treatment, 31 and 16 DEGs are associated with PSII and PSI, respectively, while seven and three genes are associated with PSII and PSI, respectively. The genes of photorespiration comprise 12 and four in the flash and 60 s treatments, respectively. The genes that are overexpressed are indicated in red, while those that are underexpressed are indicated in blue
Paper: Comparison of the Effects of UV-C Light in the Form of Flash or Continuous Exposure: A Transcriptomic Analysis on Arabidopsis thaliana L. Seyed Mehdi Jazayeri, et al. Int J Mol Sci. 2024 Dec;25(24). PMC11676349, F9
Pathway figure: MapMan photosynthesis pathway
